SPRED proteins and their roles in signal transduction, development, and malignancy
SPRED proteins and their roles in signal transduction, development, and malignancy. Claire Lorenzo, et al. Genes Dev. 2020 Nov 1;34(21-22):1410-1421. PMC7608746, F1

Inhibitory mechanism of Spred and Sprouty proteins on the Ras–MAPK pathway. SPRED proteins down-regulate Ras signaling by recruiting RasGAP, neurofibromin to the membrane. SPRED loss primarily activates Ras–MAPK signaling though Ras activates other pathways such as PI3K, PLC-ε, and RAL-GDS. Sprouty proteins down-regulate Ras signaling by sequestering Grb2 and preventing the membrane recruitment of RasGEF, SOS, and by inhibiting Raf kinase activity.

Candidate Homo sapiens genes, from OCR of the figure and alias matching: GRB2, SPRED1, ETV1
